Organism: Homo sapiens

Regulation collected from pathway and interaction resources:
TGFB1 (Transforming growth factor beta-1 proprotein) acts on [this complex] [CellChatDB; PMID 29376829]
TGFB2 (Transforming growth factor beta-2 proprotein) acts on [this complex] [CellChatDB; PMID 29376829]
TGFB3 (Transforming growth factor beta-3 proprotein) acts on [this complex] [CellChatDB; PMID 29376829]

Intercellular roles and location: cell surface, plasma membrane transmembrane, receptor, transmembrane

Target: ACVR1+TGFBR1+TGFBR2
Identifier: complex of P36897_P37173_Q04771